Type: synthetic organic

Targets:
NLRP3 [NLRP3] (inhibitor, binding; pKd 6.7; human; PMID 40892070)
NLRP3 [NLRP3] (inhibitor, inhibition; pIC50 7.2; human; PMID 40892070)

Ligand: BAL-0598